Reactions and enzymes of one metabolic pathway (part 1 of 2)
1. ATP + propanoyl-CoA + HCO3- + H+ = ADP + phosphate + (S)-methylmalonyl-CoA
   enzyme: acetyl-CoA carboxylase (EC 6.4.1.2) [Homo sapiens ACACA, ACACB; Mus musculus Acaca, Acacb; Saccharomyces cerevisiae S288C ACC1, HFA1; Arabidopsis thaliana ACC1, ACC2]; propionyl-CoA carboxylase (EC 6.4.1.3) [Homo sapiens PCCA, PCCB; Mus musculus Pcca, Pccb; Bacillus subtilis subsp. subtilis str. 168 yqjD]
   note: possibly two-step reaction (similar to R00742 or R04385+R04386); natural substrates
   ids: KEGG R01859; MetaCyc PROPIONYL-COA-CARBOXY-RXN; SABIO-RK 1929; BRENDA BR155
2. trans-2,3-epoxysuccinate + H2O = meso-tartrate
   enzyme: trans-epoxysuccinate hydrolase (EC 3.3.2.4)
   note: natural substrates
   ids: KEGG R02547; MetaCyc TRANS-EPOXYSUCCINATE-HYDROLASE-RXN; BRENDA BR16048,BS453993
3. (R,R)-Tartrate = meso-tartrate
   enzyme: tartrate epimerase (EC 5.1.2.5)
   note: natural substrates
   ids: KEGG R02546; MetaCyc TARTRATE-EPIMERASE-RXN; BRENDA BR182
4. (R,R)-Tartrate = oxaloacetate + H2O
   enzyme: fumarate hydratase (EC 4.2.1.2) [Homo sapiens FH; Mus musculus Fh; Saccharomyces cerevisiae S288C FUM1; Escherichia coli K-12 fumA, fumB, fumC, fumD, fumE; Arabidopsis thaliana FUM1, FUM2; Bacillus subtilis subsp. subtilis str. 168 fumC]; L(+)-tartrate dehydratase (EC 4.2.1.32) [Escherichia coli K-12 ttdA, ttdB]; (S)-2-methylmalate dehydratase (EC 4.2.1.34); D(-)-tartrate dehydratase (EC 4.2.1.81) [Escherichia coli K-12 fumB]
   note: natural substrates
   ids: KEGG R00339,R00340; MetaCyc D--TARTRATE-DEHYDRATASE-RXN,LTARTDEHYDRA-RXN; SABIO-RK 820; BRENDA BR412,BR48327
5. (R)-methylmalonyl-CoA = (S)-methylmalonyl-CoA
   enzyme: methylmalonyl-CoA epimerase (EC 5.1.99.1) [Homo sapiens MCEE; Mus musculus Mcee]
   note: natural substrates
   ids: KEGG R02765; MetaCyc METHYLMALONYL-COA-EPIM-RXN; SABIO-RK 2642; BRENDA BR204,BS970
6. (R)-methylmalonyl-CoA = succinyl-CoA
   enzyme: methylmalonyl-CoA mutase (EC 5.4.99.2) [Homo sapiens MMUT; Mus musculus Mmut; Escherichia coli K-12 scpA]; ethylmalonyl-CoA mutase (EC 5.4.99.63); 2-hydroxyisobutanoyl-CoA mutase (EC 5.4.99.64)
   note: natural substrates
   ids: KEGG R00833; MetaCyc METHYLMALONYL-COA-MUT-RXN; SABIO-RK 10453,1174; BRENDA BR249,BS380077,BS390473
7. formamide + H2O = formate + NH3
   enzyme: formamidase (EC 3.5.1.49); N,N-dimethylformamidase (EC 3.5.1.56)
   note: natural substrates
   ids: KEGG R00524; MetaCyc FORMAMIDASE-RXN; BRENDA BR22693
8. N,N-dimethylformamide + H2O = dimethylamine + formate
   enzyme: N,N-dimethylformamidase (EC 3.5.1.56)
   note: natural substrates
   ids: KEGG R02509; MetaCyc NN-DIMETHYLFORMAMIDASE-RXN; BRENDA BR22700
9. N-formyl-L-glutamate + H2O = formate + L-glutamate
   enzyme: N-formylglutamate deformylase (EC 3.5.1.68); formylaspartate deformylase (EC 3.5.1.8)
   note: natural substrates
   ids: KEGG R00525; MetaCyc N-FORMYLGLUTAMATE-DEFORMYLASE-RXN; BRENDA BR22707
10. N-formyl-L-aspartate + H2O = formate + L-aspartate
   enzyme: aspartoacylase (EC 3.5.1.15) [Homo sapiens ASPA; Mus musculus Aspa]; formylaspartate deformylase (EC 3.5.1.8)
   note: natural substrates
   ids: KEGG R00526; MetaCyc FORMYLASPARTATE-DEFORMYLASE-RXN; BRENDA BR22713
11. N-formyl-L-kynurenine + H2O = formate + L-kynurenine
   enzyme: arylformamidase (EC 3.5.1.9) [Homo sapiens AFMID; Mus musculus Afmid; Saccharomyces cerevisiae S288C BNA7]
   note: natural substrates
   ids: KEGG R01959; MetaCyc ARYLFORMAMIDASE-RXN; SABIO-RK 2006; BRENDA BR22715
12. D-glycerate + NAD+ = hydroxypyruvate + NADH + H+
   enzyme: hydroxyphenylpyruvate reductase (EC 1.1.1.237) [Escherichia coli K-12 hcxB]; glyoxylate reductase (EC 1.1.1.26) [Saccharomyces cerevisiae S288C GOR1]; L-lactate dehydrogenase (EC 1.1.1.27) [Homo sapiens LDHAL6A, LDHAL6B, LDHA, LDHB, LDHC; Mus musculus Ldha, Ldhb, Ldhc; Bacillus subtilis subsp. subtilis str. 168 ldh]; D-lactate dehydrogenase (EC 1.1.1.28) [Escherichia coli K-12 ldhA]; glycerate dehydrogenase (EC 1.1.1.29) [Arabidopsis thaliana HPR]; L-serine 3-dehydrogenase (NAD+) (EC 1.1.1.387); 2-hydroxy-3-oxopropionate reductase (EC 1.1.1.60) [Escherichia coli K-12 garR, glxR]; glyoxylate reductase (NADP+) (EC 1.1.1.79) [Homo sapiens GRHPR; Mus musculus Grhpr; Saccharomyces cerevisiae S288C GOR1; Escherichia coli K-12 ghrA, ghrB; Arabidopsis thaliana GLYR1, GLYR2, HPR2, HPR3]; hydroxypyruvate reductase (EC 1.1.1.81) [Homo sapiens GRHPR; Mus musculus Grhpr; Saccharomyces cerevisiae S288C GOR1; Escherichia coli K-12 ghrA, ghrB; Arabidopsis thaliana HPR2, HPR3]; oxaloglycolate reductase (decarboxylating) (EC 1.1.1.92)
   note: NADP+ (see R01392); natural substrates
   ids: KEGG R01388; MetaCyc GLYCERATE-DEHYDROGENASE-RXN,HYDROXYPYRUVATE-REDUCTASE-RXN_WOP; SABIO-RK 426,9902; BRENDA BR29292,BS188418_WOP
13. D-glycerate + NADP+ = 2-hydroxy-3-oxopropanoate + NADPH + H+
   enzyme: 2-hydroxy-3-oxopropionate reductase (EC 1.1.1.60) [Escherichia coli K-12 garR, glxR]
   note: NAD+ (see R01745); natural substrates
   ids: KEGG R01747; MetaCyc TSA-REDUCT-RXN; BRENDA BR29324
14. D-glycerate + NAD+ = 2-hydroxy-3-oxopropanoate + NADH + H+
   enzyme: 2-hydroxy-3-oxopropionate reductase (EC 1.1.1.60) [Escherichia coli K-12 garR, glxR]
   note: NADP+ (see R01747); natural substrates
   ids: KEGG R01745; MetaCyc RXN0-5289,TSA-REDUCT-RXN_WOP; SABIO-RK 436; BRENDA BR29324_WOP
15. D-glycerate + NADP+ = hydroxypyruvate + NADPH + H+
   enzyme:  (EC 1.1.1); gluconate 2-dehydrogenase (EC 1.1.1.215) [Escherichia coli K-12 ghrB; Bacillus subtilis subsp. subtilis str. 168 yvcT]; hydroxyphenylpyruvate reductase (EC 1.1.1.237) [Escherichia coli K-12 hcxB]; glyoxylate reductase (EC 1.1.1.26) [Saccharomyces cerevisiae S288C GOR1]; L-lactate dehydrogenase (EC 1.1.1.27) [Homo sapiens LDHAL6A, LDHAL6B, LDHA, LDHB, LDHC; Mus musculus Ldha, Ldhb, Ldhc; Bacillus subtilis subsp. subtilis str. 168 ldh]; glycerate dehydrogenase (EC 1.1.1.29) [Arabidopsis thaliana HPR]; 2-hydroxy-3-oxopropionate reductase (EC 1.1.1.60) [Escherichia coli K-12 garR, glxR]; glyoxylate reductase (NADP+) (EC 1.1.1.79) [Homo sapiens GRHPR; Mus musculus Grhpr; Saccharomyces cerevisiae S288C GOR1; Escherichia coli K-12 ghrA, ghrB; Arabidopsis thaliana GLYR1, GLYR2, HPR2, HPR3]; hydroxypyruvate reductase (EC 1.1.1.81) [Homo sapiens GRHPR; Mus musculus Grhpr; Saccharomyces cerevisiae S288C GOR1; Escherichia coli K-12 ghrA, ghrB; Arabidopsis thaliana HPR2, HPR3]; ketol-acid reductoisomerase (NADP+) (EC 1.1.1.86) [Saccharomyces cerevisiae S288C ILV5; Escherichia coli K-12 ilvC; Arabidopsis thaliana At3g58610; Bacillus subtilis subsp. subtilis str. 168 ilvC]; oxaloglycolate reductase (decarboxylating) (EC 1.1.1.92)
   note: NAD+ (see R01388); natural substrates
   ids: KEGG R01392; MetaCyc HYDROXYPYRUVATE-REDUCTASE-RXN,RXN0-300; SABIO-RK 427; BRENDA BR29341,BS187804
16. D-glycerate + NADP+ + CO2 = 2-hydroxy-3-oxosuccinate + NADPH + H+
   enzyme: oxaloglycolate reductase (decarboxylating) (EC 1.1.1.92)
   note: NAD+ (see R01749); natural substrates
   ids: KEGG R01750; MetaCyc 1.1.1.92-RXN; BRENDA BR29348
17. D-glycerate + NAD+ + CO2 = 2-hydroxy-3-oxosuccinate + NADH + H+
   enzyme: oxaloglycolate reductase (decarboxylating) (EC 1.1.1.92)
   note: NADP+ (see R01750); natural substrates
   ids: KEGG R01749; MetaCyc 1.1.1.92-RXN_WOP; BRENDA BR29348_WOP
18. ATP + D-glycerate = ADP + 3-phospho-D-glycerate
   enzyme: glycerate 2-kinase (EC 2.7.1.165) [Escherichia coli K-12 garK]; glycerate 3-kinase (EC 2.7.1.31) [Homo sapiens GLYCTK; Mus musculus Glyctk; Escherichia coli K-12 glxK; Arabidopsis thaliana GLYK; Bacillus subtilis subsp. subtilis str. 168 glxK]
   note: natural substrates
   ids: KEGG R01514; MetaCyc GLY3KIN-RXN; SABIO-RK 428; BRENDA BR47771,BS370516,BS396474
19. ATP + D-glycerate = ADP + 2-phospho-D-glycerate
   enzyme: glycerate 2-kinase (EC 2.7.1.165) [Escherichia coli K-12 garK]
   note: natural substrates
   ids: KEGG R08572; MetaCyc GKI-RXN; SABIO-RK 11393; BRENDA BR48991
20. L-threo-3-methylaspartate = L-glutamate
   enzyme: methylaspartate mutase (EC 5.4.99.1)
   note: natural substrates
   ids: KEGG R00262; MetaCyc METHYLASPARTATE-MUTASE-RXN; SABIO-RK 767; BRENDA BR33
21. L-threo-3-methylaspartate = mesaconate + NH3
   enzyme: methylaspartate ammonia-lyase (EC 4.3.1.2)
   note: natural substrates
   ids: KEGG R03696; MetaCyc METHYLASPARTATE-AMMONIA-LYASE-RXN; BRENDA BR487
22. glycolate + acceptor = glyoxylate + reduced acceptor
   enzyme: (S)-2-hydroxy-acid oxidase (EC 1.1.3.15) [Homo sapiens HAO1, HAO2; Mus musculus Hao1, Hao2; Arabidopsis thaliana GLO1, GLO2, GLO5, GLO4, GLO3]; glycolate dehydrogenase (EC 1.1.99.14) [Escherichia coli K-12 glcD, glcE, glcF; Bacillus subtilis subsp. subtilis str. 168 glcD, glcF]
   note: natural substrates
   ids: KEGG R00476; MetaCyc GLYCOLATEDEHYDRO-RXN; SABIO-RK 908; BRENDA BR33706
23. (S)-malyl-CoA = acetyl-CoA + glyoxylate
   enzyme: malyl-CoA lyase (EC 4.1.3.24)
   note: natural substrates
   ids: KEGG R00473; MetaCyc MALYL-COA-LYASE-RXN; SABIO-RK 905; BRENDA BR3371,BS444081
24. tartrate + NAD+ = oxaloglycolate + NADH + H+
   enzyme: tartrate dehydrogenase (EC 1.1.1.93) [Bacillus subtilis subsp. subtilis str. 168 ycsA]
   note: natural substrates
   ids: KEGG R06180; MetaCyc TARTRATE-DEHYDROGENASE-RXN; BRENDA BR36724,BS257332
25. 2 L-glutamate + oxidized ferredoxin = L-glutamine + 2-oxoglutarate + reduced ferredoxin + 2 H+
   enzyme: glutamate synthase (ferredoxin) (EC 1.4.7.1) [Arabidopsis thaliana GLU1, GLU2]
   note: two-step reaction (see R00256+R10086); natural substrates, generic, protein
   ids: KEGG R00021; MetaCyc GLUTAMATE-SYNTHASE-FERREDOXIN-RXN; BRENDA BR36886
26. N-formyl-L-methionine + H2O = formate + L-methionine
   enzyme: N-acyl-aliphatic-L-amino acid amidohydrolase (EC 3.5.1.14) [Homo sapiens ACY1, PM20D1; Mus musculus Acy1, Pm20d1]; acetylornithine deacetylase (EC 3.5.1.16) [Escherichia coli K-12 argE; Arabidopsis thaliana At4g17830]; formylmethionine deformylase (EC 3.5.1.31); N-carbamoyl-L-amino-acid hydrolase (EC 3.5.1.87); peptide deformylase (EC 3.5.1.88) [Homo sapiens PDF; Mus musculus Pdf; Escherichia coli K-12 def; Arabidopsis thaliana PDF1A, PDF1B; Bacillus subtilis subsp. subtilis str. 168 defA, defB]
   note: natural substrates
   ids: KEGG R00653; MetaCyc FORMYLMETHIONINE-DEFORMYLASE-RXN; SABIO-RK 329; BRENDA BR36959
27. 3-Oxalomalate = oxaloacetate + glyoxylate
   enzyme: Oxalomalate lyase (EC 4.1.3.13)
   note: natural substrates
   ids: KEGG R00477; MetaCyc OXALOMALATE-LYASE-RXN; BRENDA BR376
28. (3R)-3-hydroxybutanoyl-CoA = crotonoyl-CoA + H2O
   enzyme: enoyl-CoA hydratase 2 (EC 4.2.1.119) [Homo sapiens HSD17B4; Mus musculus Hsd17b4; Saccharomyces cerevisiae S288C FOX2; Arabidopsis thaliana ECH2]; crotonobetainyl-CoA hydratase (EC 4.2.1.149) [Escherichia coli K-12 caiD]; short-chain-enoyl-CoA hydratase (EC 4.2.1.150); enoyl-CoA hydratase (EC 4.2.1.17) [Homo sapiens HADHA, ECHS1, EHHADH; Mus musculus Hadha, Echs1, Ehhadh; Escherichia coli K-12 fadB, fadJ, paaF; Arabidopsis thaliana AIM1, ECHIA, At4g16800, MFP2; Bacillus subtilis subsp. subtilis str. 168 fadB]; 3-hydroxybutyryl-CoA dehydratase (EC 4.2.1.55); 3-hydroxyacyl-[acyl-carrier-protein] dehydratase (EC 4.2.1.59) [Homo sapiens FASN, HTD2; Mus musculus Fasn; Saccharomyces cerevisiae S288C FAS1; Escherichia coli K-12 fabA, fabZ; Arabidopsis thaliana MTHD; Bacillus subtilis subsp. subtilis str. 168 fabZ]
   note: natural substrates
   ids: KEGG R03027,R05595; MetaCyc 3-HYDROXBUTYRYL-COA-DEHYDRATASE-RXN; SABIO-RK 2877,5195; BRENDA BR433,BS18665
29. pentanoyl-CoA + H2O + glyoxylate = 3-propylmalate + CoA
   enzyme: 3-propylmalate synthase (EC 2.3.3.12)
   note: possibly intermediate; natural substrates
   ids: KEGG R03040; MetaCyc 3-PROPYLMALATE-SYNTHASE-RXN; BRENDA BR44121
30. butanoyl-CoA + H2O + glyoxylate = 3-ethylmalate + CoA
   enzyme: 3-ethylmalate synthase (EC 2.3.3.7)
   note: natural substrates
   ids: KEGG R01180; MetaCyc 3-ETHYLMALATE-SYNTHASE-RXN; BRENDA BR44129
31. (2R)-ethylmalonyl-CoA = (2S)-methylsuccinyl-CoA
   enzyme: ethylmalonyl-CoA mutase (EC 5.4.99.63)
   note: (2R)-ethylmalonyl-CoA mutase; natural substrates
   ids: KEGG R09292; MetaCyc RXN-8958; BRENDA BR49022
32. (2S)-ethylmalonyl-CoA + NADP+ = (E)-but-2-enoyl-CoA + CO2 + NADPH + H+
   enzyme: crotonyl-CoA carboxylase/reductase (EC 1.3.1.85)
   note: crotonyl-CoA carboxylase/reductase; natural substrates
   ids: KEGG R09291; MetaCyc RXN-8957; BRENDA BR49400
33. (2R,3S)-2-methylmalyl-CoA = propanoyl-CoA + glyoxylate
   enzyme: malyl-CoA lyase (EC 4.1.3.24)
   note: natural substrates
   ids: KEGG R00934; MetaCyc RXN-8961; SABIO-RK 1252; BRENDA BR50832
34. (2R,3S)-2-methylmalyl-CoA = 2-methylfumaryl-CoA + H2O
   enzyme: 2-methylfumaryl-CoA hydratase (EC 4.2.1.148); 3-methylfumaryl-CoA hydratase (EC 4.2.1.153)
   note: natural substrates
   ids: KEGG R05076; MetaCyc RXN-8960; BRENDA BR51001
35. ATP + acetate + CoA = AMP + diphosphate + acetyl-CoA
   enzyme: acetate-CoA ligase (EC 6.2.1.1) [Homo sapiens ACSS1, ACSS2, ACSS3, DIP2A; Mus musculus Acss1, Acss2, Acss3, Dip2a; Saccharomyces cerevisiae S288C ACS1, ACS2; Escherichia coli K-12 acs; Arabidopsis thaliana ACS, AAE7; Bacillus subtilis subsp. subtilis str. 168 acsA]; propionate-CoA ligase (EC 6.2.1.17) [Homo sapiens ACSS1, ACSS2, ACSM3, ACSS3; Mus musculus Acss1, Acss2, Acsm3, Acss3; Escherichia coli K-12 prpE]; 3-hydroxypropionyl-CoA synthase (EC 6.2.1.36)
   note: two-step reaction (see R00316+R00236); natural substrates
   ids: KEGG R00235; MetaCyc ACETATE--COA-LIGASE-RXN; SABIO-RK 179; BRENDA BR60
36. D-Ribulose 1,5-bisphosphate + O2 = D-3-Phosphoglycerate + 2-phosphoglycolate
   enzyme: ribulose-bisphosphate carboxylase (EC 4.1.1.39) [Arabidopsis thaliana rbcL];  (EC 1.13.11)
   note: ribulose-bisphosphate carboxylase (see R00024) also utilizes O2 instead of CO2; natural substrates
   ids: KEGG R03140; MetaCyc RXN-961; SABIO-RK 8708; BRENDA BS1442
37. ethylene glycol + NAD+ = glycolaldehyde + NADH + H+
   enzyme: alcohol dehydrogenase (EC 1.1.1.1) [Homo sapiens ADH1A, ADH1B, ADH1C, ADH6, ADH7, ADH5; Mus musculus Adh1, Adh7, Adh5; Saccharomyces cerevisiae S288C ADH1, ADH2, ADH3, ADH4, ADH5, SFA1; Escherichia coli K-12 yiaY, adhE, adhP, eutG, frmA; Arabidopsis thaliana ADH1, At1g22430, At1g22440, At1g32780, At1g64710, At4g22110, At5g24760, At5g42250, ADH2]; L-iditol 2-dehydrogenase (EC 1.1.1.14) [Homo sapiens SORD; Mus musculus Sord; Bacillus subtilis subsp. subtilis str. 168 gutB]; 3-methylbutanal reductase (EC 1.1.1.265) [Saccharomyces cerevisiae S288C GRE2]; glycerol dehydrogenase (EC 1.1.1.6) [Escherichia coli K-12 gldA]; lactaldehyde reductase (EC 1.1.1.77) [Escherichia coli K-12 fucO]; glycerol-3-phosphate dehydrogenase (NAD+) (EC 1.1.1.8) [Homo sapiens GPD1L, GPD1; Mus musculus Gpd1l, Gpd1; Saccharomyces cerevisiae S288C GPD1, GPD2; Arabidopsis thaliana DHAPRD, GLY1, At3g07690, GPDHC1]
   note: natural substrates
   ids: KEGG R01781; MetaCyc GLYCOLALDREDUCT-RXN; SABIO-RK 1874; BRENDA BS188645
38. ATP + malate + CoA = ADP + phosphate + malyl-CoA
   enzyme: succinate-CoA ligase (ADP-forming) (EC 6.2.1.5) [Homo sapiens SUCLG1, SUCLA2; Mus musculus Suclg1, Sucla2; Saccharomyces cerevisiae S288C LSC1, LSC2; Escherichia coli K-12 sucC, sucD; Arabidopsis thaliana At5g08300, At5g23250, At2g20420; Bacillus subtilis subsp. subtilis str. 168 sucC, sucD]; malate-CoA ligase (EC 6.2.1.9) [Homo sapiens SUCLG1, SUCLA2; Mus musculus Suclg1, Sucla2]
   note: reversible; natural substrates
   ids: KEGG R01256; MetaCyc MALATE--COA-LIGASE-RXN; BRENDA BR92,BS428301
39. 10-formyltetrahydrofolate + H2O = formate + tetrahydrofolate
   enzyme: formyltetrahydrofolate deformylase (EC 3.5.1.10) [Escherichia coli K-12 purU; Arabidopsis thaliana PURU1, PURU2; Bacillus subtilis subsp. subtilis str. 168 purU]
   note: This reaction produces formate from formyl-THF, providing the major source of formate for the purT-dependent synthesis of 5'-phosphoribosyl-N-formylglycinamide (FGAR) during aerobic growth. It may also play a role in regulating the 1-carbon pool.; natural substrates
   ids: KEGG R00944; MetaCyc FORMYLTHFDEFORMYL-RXN; SABIO-RK 1259; BRENDA BR22680
40. isocitrate = succinate + glyoxylate
   enzyme: isocitrate lyase (EC 4.1.3.1) [Saccharomyces cerevisiae S288C ICL1; Escherichia coli K-12 aceA; Arabidopsis thaliana ICL]
   note: natural substrates
   ids: KEGG R00479; SABIO-RK 911; BRENDA BR3364
41. isocitrate = cis-aconitate + H2O
   enzyme: aconitate hydratase (EC 4.2.1.3) [Homo sapiens ACO1, ACO2; Mus musculus Aco1, Aco2; Saccharomyces cerevisiae S288C ACO1; Escherichia coli K-12 acnA, acnB, prpD; Arabidopsis thaliana ACO1, ACO2, ACO3; Bacillus subtilis subsp. subtilis str. 168 citB]
   note: natural substrates
   ids: KEGG R01900; SABIO-RK 273; BRENDA BS18708
42. 4-hydroxy-2-oxoglutarate = pyruvate + glyoxylate
   enzyme: 4-Hydroxy-2-oxoglutarate aldolase (EC 4.1.3.16) [Homo sapiens HOGA1; Mus musculus Hoga1]; 4-hydroxy-4-methyl-2-oxoglutarate aldolase (EC 4.1.3.17) [Saccharomyces cerevisiae S288C YER010C; Arabidopsis thaliana At3g02770, At5g16450, At5g56260]; (4S)-4-hydroxy-2-oxoglutarate aldolase (EC 4.1.3.42) [Escherichia coli K-12 eda]
   note: natural substrates
   ids: KEGG R00470; SABIO-RK 903; BRENDA BR379
43. (2S)-methylsuccinyl-CoA + electron-transfer flavoprotein = 2-methylfumaryl-CoA + reduced electron-transfer flavoprotein
   enzyme: (2S)-methylsuccinyl-CoA dehydrogenase (EC 1.3.8.12)
   note: natural substrates, protein
   ids: KEGG R09293; BRENDA BR51215
44. Formate + 2 Ferricytochrome b1 <=> CO2 + 2 Ferrocytochrome b1 + 2 H+
   enzyme: formate dehydrogenase (cytochrome) (EC 1.2.2.1)
   note: natural substrates, protein
   ids: KEGG R03146; MetaCyc FORMATE-DEHYDROGENASE-CYTOCHROME-RXN
45. meso-tartrate + NAD+ = dihydroxyfumarate + NADH + H+
   enzyme: meso-tartrate dehydrogenase (EC 1.3.1.7)
   note: natural substrates
   ids: KEGG R02544; MetaCyc MESO-TARTRATE-DEHYDROGENASE-RXN; SABIO-RK 440; BRENDA BR33781
46. meso-tartrate + NAD+ = oxaloglycolate + NADH + H+
   enzyme: meso-tartrate dehydrogenase (EC 1.3.1.7); tartrate dehydrogenase (EC 1.1.1.93) [Bacillus subtilis subsp. subtilis str. 168 ycsA]
   note: natural substrates
   ids: KEGG R02545; MetaCyc RXN-8643; SABIO-RK 419; BRENDA BS232152
47. acetyl-CoA + H2O + oxaloacetate = citrate + CoA
   enzyme: citrate (Si)-synthase (EC 2.3.3.1) [Homo sapiens CS; Mus musculus Cs; Saccharomyces cerevisiae S288C CIT1, CIT3]; homocitrate synthase (EC 2.3.3.14) [Saccharomyces cerevisiae S288C LYS20, LYS21]; citrate synthase (unknown stereospecificity) (EC 2.3.3.16) [Saccharomyces cerevisiae S288C CIT2; Escherichia coli K-12 gltA, prpC; Arabidopsis thaliana CSY1, CSY2, CSY3, CSY4, CSY5; Bacillus subtilis subsp. subtilis str. 168 citZ, citA, mmgD]; citrate (Re)-synthase (EC 2.3.3.3)
   note: (pro-S)-carboxymethyl-forming (ec 2.3.3.1)   (pro-R)-carboxymethyl-forming (ec 2.3.3.3)   unknown stereospecificity (ec 2.3.3.16); The mammalian citrate synthase is located solely in the mitochondrial matrix. Citrate enters the mitochondrial matrix to react with the enzyme. Experiments done in rat liver indicate that this reaction is physiologically irreversible |CITS: [7060582]|. The reaction occurs in peroxisome in fungi |CITS: [1897942]| and plants |CITS: [15923350]| and in bacterial cytosol |CITS: [4211224]|.; natural substrates
   ids: KEGG R00351; MetaCyc CITSYN-RXN; SABIO-RK 267; BRENDA BR44118

Pathway: Glyoxylate and dicarboxylate metabolism (KEGG pathway; reactions matched in BKMS-react)